Pathway figure: Moral graph Dm obtained from BCR pathway
Paper: Gene set analysis exploiting the topology of a pathway. Maria Sofia Massa, et al. BMC Syst Biol. 2010;4:121-121. PMC2945950, F5
Automatic matches of the figure's words to Homo sapiens gene names (unchecked): CD22, SYK, CD72, LYN, BLNK, BTK, PLCG2, RASGRP3, GRB2, BCL10, CD81, GSK3B, CD19

Caption: Moral graph Dm obtained from BCR pathway. Moral graph Dm corresponding to the BCR signaling pathway.
